Ligand: Lovastatin
Organism: Homo sapiens

Receptors in cell-cell communication lists:
1. ABCB1 (ATP-dependent translocase ABCB1): listed by MetaLinksDB; metabolite inhibition; score 950
2. ITGAL (Integrin alpha-L): listed by MetaLinksDB; metabolite binding; score 958
3. SLCO1B1 (Solute carrier organic anion transporter family member 1B1): listed by MetaLinksDB; metabolite inhibition; score 744